Pathway figure: Novel high–throughput myofibroblast assays identify agonists with therapeutic potential in pulmonary fibrosis that act via EP2 and EP4 receptors
Paper: Novel high–throughput myofibroblast assays identify agonists with therapeutic potential in pulmonary fibrosis that act via EP2 and EP4 receptors. Patrick Sieber, et al. PLoS One. 2018;13(11):e0207872. PMC6261607, F8
Text mining of the figure suggests these Homo sapiens genes: SMAD3, SMAD2, IK, RHOA

Caption: In the case of the canonical TGF–β signaling pathway, this results in the activation of SMAD family transcription factors SMAD–2 and –3 which, upon phosphorylation, form complexes with SMAD–4 and translocate to the nucleus, where they act in transcriptional complexes as regulators of pro–fibrotic down–stream genes []. In our assay, TGF–β1 signaling involved ALK5 and SMAD3, but also all three mitogen–activated protein kinase (MAPK) pathways: e,g, the extracellular signal–regulated kinase (ERK), p38 MAPK, and c–Jun–N–terminal kinase (JNK) pathways. In addition, TGF–β1 effect was mediated by PI3 kinase / Akt and Rho GTPase pathways. Binding of alprostadil to the G–protein coupled receptors EP2 and EP4, which are linked to G–αs proteins, induced the adenylate cyclase–mediated cAMP second messenger formation from ATP. It is well established that cAMP acts by activating protein kinase A (PKA) [, ], resulting in dissociation of the regulatory (R) and the catalytic (C) subunits of the kinase. The catalytic subunits translocate to the nucleus and initiate the activation of the cAMP response element binding (CREB) transcription factor, and, as a consequence, transcription of downstream genes. Cardiac glycosides concentration–dependently increased the intracellular [Na+]i/[K+]i ratio, which led to an increase in COX2 expression and PKA activation and decreased α–SMA, COL1 and FN []. To which extent this effect was mediated by an increase in intracellular Ca2+ concentration through activation of the reverse mode of an Na+/Ca2+ exchanger warrants further clarification.
